Peptidoglycan (PG) amino sugars can be recycled to resynthesize more peptidoglycan or to use as an energy source. Both free GlcNAc and anhMurNAc derived from PG are converted to GlcNAc-6-P and are thus available for reuse. As seen in the accompanying illustration, GlcNAc can be converted to UDP-GlcNAc and reenter central metabolism; enzymes responsible for these reactions are captured in other SSs. Here only the enzymes responsible for recycling the 1,6-anhydro-N-acetylmuramyl-moiety are collected.

Literature:
How bacteria consume their own exoskeletons (turnover and recycling of cell wall peptidoglycan). Park JT Microbiology and molecular biology reviews : MMBR 2008 Jun, PMID 18535144

These are the curators' notes on the SEED subsystem Recycling of Peptidoglycan Amino Sugars.